1,2-diacyl-3-O-[alpha-D-galactosyl-(1->6)-beta-D-galactosyl]-sn-glycerol (cpd39819) in ModelSEED biochemistry

formula C17H26O15R2, charge 0; SMILES *C(=O)OC[C@H](CO[C@@H]1O[C@H](CO[C@H]2O[C@H](CO)[C@H](O)[C@H](O)[C@H]2O)[C@H](O)[C@H](O)[C@H]1O)OC(*)=O

ChEBI 28396

Formed in:
- UDP-D-galactopyranose + a 1,2-diacyl-3-O-(beta-D-galactosyl)-sn-glycerol <=> UDP + H+ + 1,2-diacyl-3-O-[alpha-D-galactosyl-(1->6)-beta-D-galactosyl]-sn-glycerol (rxn48622)
Consumed in:
- H2O + 1,2-diacyl-3-O-[alpha-D-galactosyl-(1->6)-beta-D-galactosyl]-sn-glycerol <=> Carboxylic acid + H+ + acyl-3-O-[alpha-D-galactosyl-(1->6)-beta-D-galactosyl]-sn-glycerol (rxn52609)